Type: complex
Organism: Homo sapiens

Targets:
1. [this complex] is a component of PAX7/[this complex]. PMID 22863532
2. [this complex] down-regulates the activity of H3-3A by methylation at Lys5. PMID 24680668
3. [this complex] down-regulates the activity of H3-4 by methylation at Lys5. PMID 24680668
4. [this complex] down-regulates the activity of H3C1 by methylation at Lys5. PMID 24680668

Regulator: MLL1 complex
Identifier: SIGNOR-C89
Members: KMT2A, MLL/SET subcomplex